Pathway figure: IMP impedes Ras mitogenic signaling by limiting KSR1 complexes
Paper: Signaling Threshold Regulation by the Ras Effector  IMP. Sharon A. Matheny, et al. J Biol Chem. 2009 Apr 24;284(17):11007-11011. PMC2670105, FIGURE 1
Possible Homo sapiens genes, matched automatically to the figure's text: EGF, BRAF, KSR1

Caption: IMP impedes Ras mitogenic signaling by limiting KSR1 complexes. In the absence of mitogen, IMP blocks KSR1 C-terminal homo-oligomerization (Step 1), KSR1-c-Raf binding (Step 2), B-Raf-MEK binding without affecting their association with KSR1 (Step 3), and B-Raf-c-Raf hetero-oligomerization (Step 4). Upon stimulation, Ras-GTP binds IMP and activates its autoubiquitination, thus relieving signal inhibition. Concomitantly, Ras-GTP activates Raf and allows subsequent KSR1 complex formation and ERK pathway signaling.
